tetrahydrocorticosterone
Danio rerio, Comparative Toxicogenomics Database, MeSH C003676

Effects on cell and tissue processes:
- [[Cadmium co-treated with [Polypropylenes results in increased abundance of Microplastics]] affects metabolic process] which results in increased abundance of tetrahydrocorticosterone, in Intestines (PMID 39288879)
- [[Cadmium co-treated with [Polyvinyl Chloride results in increased abundance of Microplastics]] affects metabolic process] which results in increased abundance of tetrahydrocorticosterone, in Intestines (PMID 39288879)
- [[Polyvinyl Chloride results in increased abundance of Microplastics] which affects metabolic process] which results in increased abundance of tetrahydrocorticosterone, in Intestines (PMID 39288879)
